Ligand: iclepertin
Type: synthetic organic

Targets:
1. GlyT1 [Slc6a9] (inhibitor, inhibition; pIC50 8.3; rat; PMID 30136756)
2. GlyT1 [SLC6A9] (inhibitor, inhibition; pIC50 8.3; human; PMID 30136756)